Glycodeoxycholic Acid (part 1 of 10)
Homo sapiens, Comparative Toxicogenomics Database, MeSH D006002

Glycodeoxycholic Acid results in increased activity of protein:
- NR1H4 (PMID 17567710)

Interactions in context:
- [Glycochenodeoxycholic Acid co-treated with Deoxycholic Acid co-treated with Chenodeoxycholic Acid co-treated with Glycodeoxycholic Acid co-treated with Glycocholic Acid co-treated with Atazanavir Sulfate] results in decreased expression of ABCB1 mRNA (PMID 33819548)
- [Glycochenodeoxycholic Acid co-treated with Deoxycholic Acid co-treated with Chenodeoxycholic Acid co-treated with Glycodeoxycholic Acid co-treated with Glycocholic Acid co-treated with Tartrazine] results in decreased expression of ABCB1 mRNA (PMID 33819548)
- [6-hydroxy-5-((p- sulfophenyl)azo)-2-naphthalenesulfonic acid disodium salt co-treated with Glycochenodeoxycholic Acid co-treated with Deoxycholic Acid co-treated with Chenodeoxycholic Acid co-treated with Glycodeoxycholic Acid co-treated with Glycocholic Acid] results in increased expression of ABCB11 mRNA (PMID 34589561)
- [Glycochenodeoxycholic Acid co-treated with Deoxycholic Acid co-treated with Chenodeoxycholic Acid co-treated with Glycodeoxycholic Acid co-treated with Glycocholic Acid co-treated with 6-hydroxy-5-((p- sulfophenyl)azo)-2-naphthalenesulfonic acid disodium salt] results in increased expression of ABCB11 mRNA (PMID 33819548)
- [Glycochenodeoxycholic Acid co-treated with Deoxycholic Acid co-treated with Chenodeoxycholic Acid co-treated with Glycodeoxycholic Acid co-treated with Glycocholic Acid co-treated with Acetaminophen] results in decreased expression of ABCB11 mRNA (PMID 33819548)
- [Glycochenodeoxycholic Acid co-treated with Deoxycholic Acid co-treated with Chenodeoxycholic Acid co-treated with Glycodeoxycholic Acid co-treated with Glycocholic Acid co-treated with Triclosan] results in increased expression of ABCB11 mRNA (PMID 33819548)
- [Glycochenodeoxycholic Acid co-treated with Deoxycholic Acid co-treated with Chenodeoxycholic Acid co-treated with Glycodeoxycholic Acid co-treated with Glycocholic Acid] results in increased expression of ABCB11 mRNA (PMID 32152650, 33819548, 34589561)
- [Glycochenodeoxycholic Acid co-treated with Deoxycholic Acid co-treated with Chenodeoxycholic Acid co-treated with Glycodeoxycholic Acid co-treated with Glycocholic Acid co-treated with Acetaminophen] results in decreased expression of ABCB4 mRNA (PMID 33819548)
- [Glycochenodeoxycholic Acid co-treated with Deoxycholic Acid co-treated with Chenodeoxycholic Acid co-treated with Glycodeoxycholic Acid co-treated with Glycocholic Acid co-treated with Atazanavir Sulfate] results in decreased expression of ABCB4 mRNA (PMID 33819548)
- [Glycochenodeoxycholic Acid co-treated with Deoxycholic Acid co-treated with Chenodeoxycholic Acid co-treated with Glycodeoxycholic Acid co-treated with Glycocholic Acid co-treated with Cyclosporine] results in decreased expression of ABCB4 mRNA (PMID 33819548)
- [Glycochenodeoxycholic Acid co-treated with Deoxycholic Acid co-treated with Chenodeoxycholic Acid co-treated with Glycodeoxycholic Acid co-treated with Glycocholic Acid co-treated with nefazodone] results in increased expression of ABCB4 mRNA (PMID 33819548)
- [Glycochenodeoxycholic Acid co-treated with Deoxycholic Acid co-treated with Chenodeoxycholic Acid co-treated with Glycodeoxycholic Acid co-treated with Glycocholic Acid co-treated with Tartrazine] results in decreased expression of ABCB4 mRNA (PMID 33819548)
- [Glycochenodeoxycholic Acid co-treated with Deoxycholic Acid co-treated with Chenodeoxycholic Acid co-treated with Glycodeoxycholic Acid co-treated with Glycocholic Acid] results in increased expression of ABCB4 mRNA (PMID 33819548, 34589561)
- [Glycochenodeoxycholic Acid co-treated with Deoxycholic Acid co-treated with Chenodeoxycholic Acid co-treated with Glycodeoxycholic Acid co-treated with Glycocholic Acid co-treated with Acetaminophen] results in increased expression of ABCC1 mRNA (PMID 33819548)
- [Glycochenodeoxycholic Acid co-treated with Deoxycholic Acid co-treated with Chenodeoxycholic Acid co-treated with Glycodeoxycholic Acid co-treated with Glycocholic Acid co-treated with Tartrazine] results in increased expression of ABCC1 mRNA (PMID 33819548)
- Glycodeoxycholic Acid inhibits the reaction [ABCC1 protein results in increased export of 2',7'-bis-(carboxypropyl)-5(6)-carboxyfluorescein] (PMID 16101123)
- [Triclosan co-treated with Glycochenodeoxycholic Acid co-treated with Deoxycholic Acid co-treated with Chenodeoxycholic Acid co-treated with Glycodeoxycholic Acid co-treated with Glycocholic Acid] results in increased expression of ABCC11 mRNA (PMID 34589561)
- [Glycochenodeoxycholic Acid co-treated with Deoxycholic Acid co-treated with Chenodeoxycholic Acid co-treated with Glycodeoxycholic Acid co-treated with Glycocholic Acid co-treated with 6-hydroxy-5-((p- sulfophenyl)azo)-2-naphthalenesulfonic acid disodium salt] results in increased expression of ABCC2 mRNA (PMID 33819548)
- [Glycochenodeoxycholic Acid co-treated with Deoxycholic Acid co-treated with Chenodeoxycholic Acid co-treated with Glycodeoxycholic Acid co-treated with Glycocholic Acid co-treated with Acetaminophen] results in decreased expression of ABCC2 mRNA (PMID 33819548)
- [Glycochenodeoxycholic Acid co-treated with Deoxycholic Acid co-treated with Chenodeoxycholic Acid co-treated with Glycodeoxycholic Acid co-treated with Glycocholic Acid co-treated with Tartrazine] results in decreased expression of ABCC2 mRNA (PMID 33819548)
- [Cyclosporine co-treated with Glycochenodeoxycholic Acid co-treated with Deoxycholic Acid co-treated with Chenodeoxycholic Acid co-treated with Glycodeoxycholic Acid co-treated with Glycocholic Acid] results in decreased expression of ABCC3 mRNA (PMID 32152650)
- [Glycochenodeoxycholic Acid co-treated with Deoxycholic Acid co-treated with Chenodeoxycholic Acid co-treated with Glycodeoxycholic Acid co-treated with Glycocholic Acid co-treated with 6-hydroxy-5-((p- sulfophenyl)azo)-2-naphthalenesulfonic acid disodium salt] results in decreased expression of ABCC3 mRNA (PMID 33819548)
- [Glycochenodeoxycholic Acid co-treated with Deoxycholic Acid co-treated with Chenodeoxycholic Acid co-treated with Glycodeoxycholic Acid co-treated with Glycocholic Acid co-treated with Acetaminophen] results in decreased expression of ABCC3 mRNA (PMID 33819548)
- [Glycochenodeoxycholic Acid co-treated with Deoxycholic Acid co-treated with Chenodeoxycholic Acid co-treated with Glycodeoxycholic Acid co-treated with Glycocholic Acid co-treated with Tartrazine] results in decreased expression of ABCC3 mRNA (PMID 33819548)
- [nefazodone co-treated with Glycochenodeoxycholic Acid co-treated with Deoxycholic Acid co-treated with Chenodeoxycholic Acid co-treated with Glycodeoxycholic Acid co-treated with Glycocholic Acid] results in decreased expression of ABCC3 mRNA (PMID 32152650)
- [Glycochenodeoxycholic Acid co-treated with Deoxycholic Acid co-treated with Chenodeoxycholic Acid co-treated with Glycodeoxycholic Acid co-treated with Glycocholic Acid co-treated with Acetaminophen] results in increased expression of ABCC4 mRNA (PMID 33819548)
- [Glycochenodeoxycholic Acid co-treated with Deoxycholic Acid co-treated with Chenodeoxycholic Acid co-treated with Glycodeoxycholic Acid co-treated with Glycocholic Acid co-treated with Tartrazine] results in increased expression of ABCC4 mRNA (PMID 33819548)
- [Glycochenodeoxycholic Acid co-treated with Deoxycholic Acid co-treated with Chenodeoxycholic Acid co-treated with Glycodeoxycholic Acid co-treated with Glycocholic Acid co-treated with Triclosan] results in increased expression of ABCC4 mRNA (PMID 33819548)
- [nefazodone co-treated with Glycochenodeoxycholic Acid co-treated with Deoxycholic Acid co-treated with Chenodeoxycholic Acid co-treated with Glycodeoxycholic Acid co-treated with Glycocholic Acid] results in increased expression of ABCC4 mRNA (PMID 32152650)
- [6-hydroxy-5-((p- sulfophenyl)azo)-2-naphthalenesulfonic acid disodium salt co-treated with Glycochenodeoxycholic Acid co-treated with Deoxycholic Acid co-treated with Chenodeoxycholic Acid co-treated with Glycodeoxycholic Acid co-treated with Glycocholic Acid] results in increased expression of ABCG1 mRNA (PMID 34589561)
- [Glycochenodeoxycholic Acid co-treated with Deoxycholic Acid co-treated with Chenodeoxycholic Acid co-treated with Glycodeoxycholic Acid co-treated with Glycocholic Acid co-treated with 6-hydroxy-5-((p- sulfophenyl)azo)-2-naphthalenesulfonic acid disodium salt] results in increased expression of ABCG2 mRNA (PMID 33819548)
- [Glycochenodeoxycholic Acid co-treated with Deoxycholic Acid co-treated with Chenodeoxycholic Acid co-treated with Glycodeoxycholic Acid co-treated with Glycocholic Acid co-treated with Atazanavir Sulfate] results in increased expression of ABCG2 mRNA (PMID 33819548)
- [Glycochenodeoxycholic Acid co-treated with Deoxycholic Acid co-treated with Chenodeoxycholic Acid co-treated with Glycodeoxycholic Acid co-treated with Glycocholic Acid co-treated with Cyclosporine] results in increased expression of ABCG2 mRNA (PMID 33819548)
- [Glycochenodeoxycholic Acid co-treated with Deoxycholic Acid co-treated with Chenodeoxycholic Acid co-treated with Glycodeoxycholic Acid co-treated with Glycocholic Acid co-treated with nefazodone] results in increased expression of ABCG2 mRNA (PMID 33819548)
- [Glycochenodeoxycholic Acid co-treated with Deoxycholic Acid co-treated with Chenodeoxycholic Acid co-treated with Glycodeoxycholic Acid co-treated with Glycocholic Acid co-treated with Tartrazine] results in decreased expression of ABCG2 mRNA (PMID 33819548)
- [Glycochenodeoxycholic Acid co-treated with Deoxycholic Acid co-treated with Chenodeoxycholic Acid co-treated with Glycodeoxycholic Acid co-treated with Glycocholic Acid co-treated with Acetaminophen] results in decreased expression of ABCG5 mRNA (PMID 33819548)
- [Glycochenodeoxycholic Acid co-treated with Deoxycholic Acid co-treated with Chenodeoxycholic Acid co-treated with Glycodeoxycholic Acid co-treated with Glycocholic Acid co-treated with Atazanavir Sulfate] results in decreased expression of ABCG5 mRNA (PMID 33819548)
- [Glycochenodeoxycholic Acid co-treated with Deoxycholic Acid co-treated with Chenodeoxycholic Acid co-treated with Glycodeoxycholic Acid co-treated with Glycocholic Acid co-treated with Cyclosporine] results in decreased expression of ABCG5 mRNA (PMID 33819548)
- [Glycochenodeoxycholic Acid co-treated with Deoxycholic Acid co-treated with Chenodeoxycholic Acid co-treated with Glycodeoxycholic Acid co-treated with Glycocholic Acid co-treated with nefazodone] results in decreased expression of ABCG5 mRNA (PMID 33819548)
- [Glycochenodeoxycholic Acid co-treated with Deoxycholic Acid co-treated with Chenodeoxycholic Acid co-treated with Glycodeoxycholic Acid co-treated with Glycocholic Acid co-treated with Tartrazine] results in decreased expression of ABCG5 mRNA (PMID 33819548)
- [Glycochenodeoxycholic Acid co-treated with Deoxycholic Acid co-treated with Chenodeoxycholic Acid co-treated with Glycodeoxycholic Acid co-treated with Glycocholic Acid co-treated with 6-hydroxy-5-((p- sulfophenyl)azo)-2-naphthalenesulfonic acid disodium salt] results in decreased expression of ABCG8 mRNA (PMID 33819548)
- [Glycochenodeoxycholic Acid co-treated with Deoxycholic Acid co-treated with Chenodeoxycholic Acid co-treated with Glycodeoxycholic Acid co-treated with Glycocholic Acid co-treated with Acetaminophen] results in decreased expression of ABCG8 mRNA (PMID 33819548)
- [Glycochenodeoxycholic Acid co-treated with Deoxycholic Acid co-treated with Chenodeoxycholic Acid co-treated with Glycodeoxycholic Acid co-treated with Glycocholic Acid co-treated with Atazanavir Sulfate] results in decreased expression of ABCG8 mRNA (PMID 33819548)
- [Glycochenodeoxycholic Acid co-treated with Deoxycholic Acid co-treated with Chenodeoxycholic Acid co-treated with Glycodeoxycholic Acid co-treated with Glycocholic Acid co-treated with Cyclosporine] results in decreased expression of ABCG8 mRNA (PMID 33819548)
- [Glycochenodeoxycholic Acid co-treated with Deoxycholic Acid co-treated with Chenodeoxycholic Acid co-treated with Glycodeoxycholic Acid co-treated with Glycocholic Acid co-treated with nefazodone] results in decreased expression of ABCG8 mRNA (PMID 33819548)
- [Glycochenodeoxycholic Acid co-treated with Deoxycholic Acid co-treated with Chenodeoxycholic Acid co-treated with Glycodeoxycholic Acid co-treated with Glycocholic Acid co-treated with Tartrazine] results in decreased expression of ABCG8 mRNA (PMID 33819548)
- [Triclosan co-treated with Glycochenodeoxycholic Acid co-treated with Deoxycholic Acid co-treated with Chenodeoxycholic Acid co-treated with Glycodeoxycholic Acid co-treated with Glycocholic Acid] results in decreased expression of ACOT12 mRNA (PMID 34589561)
- [Glycochenodeoxycholic Acid co-treated with Deoxycholic Acid co-treated with Chenodeoxycholic Acid co-treated with Glycodeoxycholic Acid co-treated with Glycocholic Acid co-treated with Acetaminophen] results in decreased expression of ACSL1 mRNA (PMID 33819548)
- [Glycochenodeoxycholic Acid co-treated with Deoxycholic Acid co-treated with Chenodeoxycholic Acid co-treated with Glycodeoxycholic Acid co-treated with Glycocholic Acid co-treated with Atazanavir Sulfate] results in decreased expression of ACSL1 mRNA (PMID 33819548)
- [Glycochenodeoxycholic Acid co-treated with Deoxycholic Acid co-treated with Chenodeoxycholic Acid co-treated with Glycodeoxycholic Acid co-treated with Glycocholic Acid co-treated with Cyclosporine] results in decreased expression of ACSL1 mRNA (PMID 33819548)
- [Glycochenodeoxycholic Acid co-treated with Deoxycholic Acid co-treated with Chenodeoxycholic Acid co-treated with Glycodeoxycholic Acid co-treated with Glycocholic Acid co-treated with nefazodone] results in decreased expression of ACSL1 mRNA (PMID 33819548)
- [Acetaminophen co-treated with Glycochenodeoxycholic Acid co-treated with Deoxycholic Acid co-treated with Chenodeoxycholic Acid co-treated with Glycodeoxycholic Acid co-treated with Glycocholic Acid] results in decreased expression of ACSM2A mRNA (PMID 34589561)
- [Tartrazine co-treated with Glycochenodeoxycholic Acid co-treated with Deoxycholic Acid co-treated with Chenodeoxycholic Acid co-treated with Glycodeoxycholic Acid co-treated with Glycocholic Acid] results in decreased expression of ACSM2A mRNA (PMID 34589561)
- [Triclosan co-treated with Glycochenodeoxycholic Acid co-treated with Deoxycholic Acid co-treated with Chenodeoxycholic Acid co-treated with Glycodeoxycholic Acid co-treated with Glycocholic Acid] results in decreased expression of ACSM3 mRNA (PMID 34589561)
- [Glycochenodeoxycholic Acid co-treated with Deoxycholic Acid co-treated with Chenodeoxycholic Acid co-treated with Glycodeoxycholic Acid co-treated with Glycocholic Acid co-treated with 6-hydroxy-5-((p- sulfophenyl)azo)-2-naphthalenesulfonic acid disodium salt] results in increased expression of ADGRG1 mRNA (PMID 33819548)
- [Glycochenodeoxycholic Acid co-treated with Deoxycholic Acid co-treated with Chenodeoxycholic Acid co-treated with Glycodeoxycholic Acid co-treated with Glycocholic Acid co-treated with Atazanavir Sulfate] results in increased expression of ADGRG1 mRNA (PMID 33819548)
- [Glycochenodeoxycholic Acid co-treated with Deoxycholic Acid co-treated with Chenodeoxycholic Acid co-treated with Glycodeoxycholic Acid co-treated with Glycocholic Acid co-treated with Cyclosporine] results in increased expression of ADGRG1 mRNA (PMID 33819548)
- [Glycochenodeoxycholic Acid co-treated with Deoxycholic Acid co-treated with Chenodeoxycholic Acid co-treated with Glycodeoxycholic Acid co-treated with Glycocholic Acid co-treated with nefazodone] results in increased expression of ADGRG1 mRNA (PMID 33819548)
- [Glycochenodeoxycholic Acid co-treated with Deoxycholic Acid co-treated with Chenodeoxycholic Acid co-treated with Glycodeoxycholic Acid co-treated with Glycocholic Acid co-treated with Tartrazine] results in increased expression of ADGRG1 mRNA (PMID 33819548)
- [Glycochenodeoxycholic Acid co-treated with Deoxycholic Acid co-treated with Chenodeoxycholic Acid co-treated with Glycodeoxycholic Acid co-treated with Glycocholic Acid] results in increased expression of ADGRG1 mRNA (PMID 33819548)
- [Acetaminophen co-treated with Glycochenodeoxycholic Acid co-treated with Deoxycholic Acid co-treated with Chenodeoxycholic Acid co-treated with Glycodeoxycholic Acid co-treated with Glycocholic Acid] results in decreased expression of ADH1A mRNA (PMID 34589561)
- [Tartrazine co-treated with Glycochenodeoxycholic Acid co-treated with Deoxycholic Acid co-treated with Chenodeoxycholic Acid co-treated with Glycodeoxycholic Acid co-treated with Glycocholic Acid] results in decreased expression of ADH1A mRNA (PMID 34589561)
- [Acetaminophen co-treated with Glycochenodeoxycholic Acid co-treated with Deoxycholic Acid co-treated with Chenodeoxycholic Acid co-treated with Glycodeoxycholic Acid co-treated with Glycocholic Acid] results in decreased expression of ADH1B mRNA (PMID 34589561)
- [Triclosan co-treated with Glycochenodeoxycholic Acid co-treated with Deoxycholic Acid co-treated with Chenodeoxycholic Acid co-treated with Glycodeoxycholic Acid co-treated with Glycocholic Acid] results in decreased expression of ADH1B mRNA (PMID 34589561)
- [Glycochenodeoxycholic Acid co-treated with Deoxycholic Acid co-treated with Chenodeoxycholic Acid co-treated with Glycodeoxycholic Acid co-treated with Glycocholic Acid co-treated with 6-hydroxy-5-((p- sulfophenyl)azo)-2-naphthalenesulfonic acid disodium salt] results in decreased expression of ADH1C mRNA (PMID 33819548)
- [Glycochenodeoxycholic Acid co-treated with Deoxycholic Acid co-treated with Chenodeoxycholic Acid co-treated with Glycodeoxycholic Acid co-treated with Glycocholic Acid co-treated with Acetaminophen] results in decreased expression of ADH1C mRNA (PMID 33819548)
- [Glycochenodeoxycholic Acid co-treated with Deoxycholic Acid co-treated with Chenodeoxycholic Acid co-treated with Glycodeoxycholic Acid co-treated with Glycocholic Acid co-treated with Atazanavir Sulfate] results in decreased expression of ADH1C mRNA (PMID 33819548)
- [Glycochenodeoxycholic Acid co-treated with Deoxycholic Acid co-treated with Chenodeoxycholic Acid co-treated with Glycodeoxycholic Acid co-treated with Glycocholic Acid co-treated with Cyclosporine] results in decreased expression of ADH1C mRNA (PMID 33819548)
- [Glycochenodeoxycholic Acid co-treated with Deoxycholic Acid co-treated with Chenodeoxycholic Acid co-treated with Glycodeoxycholic Acid co-treated with Glycocholic Acid co-treated with nefazodone] results in decreased expression of ADH1C mRNA (PMID 33819548)
- [Glycochenodeoxycholic Acid co-treated with Deoxycholic Acid co-treated with Chenodeoxycholic Acid co-treated with Glycodeoxycholic Acid co-treated with Glycocholic Acid co-treated with Tartrazine] results in decreased expression of ADH1C mRNA (PMID 33819548)
- [Glycochenodeoxycholic Acid co-treated with Deoxycholic Acid co-treated with Chenodeoxycholic Acid co-treated with Glycodeoxycholic Acid co-treated with Glycocholic Acid] results in decreased expression of ADH1C mRNA (PMID 33819548, 34589561)
- [Triclosan co-treated with Glycochenodeoxycholic Acid co-treated with Deoxycholic Acid co-treated with Chenodeoxycholic Acid co-treated with Glycodeoxycholic Acid co-treated with Glycocholic Acid] results in decreased expression of ADH1C mRNA (PMID 34589561)
- [6-hydroxy-5-((p- sulfophenyl)azo)-2-naphthalenesulfonic acid disodium salt co-treated with Glycochenodeoxycholic Acid co-treated with Deoxycholic Acid co-treated with Chenodeoxycholic Acid co-treated with Glycodeoxycholic Acid co-treated with Glycocholic Acid] results in decreased expression of ADH4 mRNA (PMID 34589561)
- [Acetaminophen co-treated with Glycochenodeoxycholic Acid co-treated with Deoxycholic Acid co-treated with Chenodeoxycholic Acid co-treated with Glycodeoxycholic Acid co-treated with Glycocholic Acid] results in decreased expression of ADH4 mRNA (PMID 34589561)
- [Glycochenodeoxycholic Acid co-treated with Deoxycholic Acid co-treated with Chenodeoxycholic Acid co-treated with Glycodeoxycholic Acid co-treated with Glycocholic Acid co-treated with 6-hydroxy-5-((p- sulfophenyl)azo)-2-naphthalenesulfonic acid disodium salt] results in decreased expression of ADH4 mRNA (PMID 33819548)
- [Glycochenodeoxycholic Acid co-treated with Deoxycholic Acid co-treated with Chenodeoxycholic Acid co-treated with Glycodeoxycholic Acid co-treated with Glycocholic Acid co-treated with Acetaminophen] results in decreased expression of ADH4 mRNA (PMID 33819548)
- [Glycochenodeoxycholic Acid co-treated with Deoxycholic Acid co-treated with Chenodeoxycholic Acid co-treated with Glycodeoxycholic Acid co-treated with Glycocholic Acid co-treated with Atazanavir Sulfate] results in decreased expression of ADH4 mRNA (PMID 33819548)
- [Glycochenodeoxycholic Acid co-treated with Deoxycholic Acid co-treated with Chenodeoxycholic Acid co-treated with Glycodeoxycholic Acid co-treated with Glycocholic Acid co-treated with Cyclosporine] results in decreased expression of ADH4 mRNA (PMID 33819548)
- [Glycochenodeoxycholic Acid co-treated with Deoxycholic Acid co-treated with Chenodeoxycholic Acid co-treated with Glycodeoxycholic Acid co-treated with Glycocholic Acid co-treated with nefazodone] results in decreased expression of ADH4 mRNA (PMID 33819548)
- [Glycochenodeoxycholic Acid co-treated with Deoxycholic Acid co-treated with Chenodeoxycholic Acid co-treated with Glycodeoxycholic Acid co-treated with Glycocholic Acid co-treated with Tartrazine] results in decreased expression of ADH4 mRNA (PMID 33819548)
- [Glycochenodeoxycholic Acid co-treated with Deoxycholic Acid co-treated with Chenodeoxycholic Acid co-treated with Glycodeoxycholic Acid co-treated with Glycocholic Acid] results in decreased expression of ADH4 mRNA (PMID 33819548, 34589561)
- [Tartrazine co-treated with Glycochenodeoxycholic Acid co-treated with Deoxycholic Acid co-treated with Chenodeoxycholic Acid co-treated with Glycodeoxycholic Acid co-treated with Glycocholic Acid] results in decreased expression of ADH4 mRNA (PMID 34589561)
- [Triclosan co-treated with Glycochenodeoxycholic Acid co-treated with Deoxycholic Acid co-treated with Chenodeoxycholic Acid co-treated with Glycodeoxycholic Acid co-treated with Glycocholic Acid] results in decreased expression of ADH4 mRNA (PMID 34589561)
- [Glycochenodeoxycholic Acid co-treated with Deoxycholic Acid co-treated with Chenodeoxycholic Acid co-treated with Glycodeoxycholic Acid co-treated with Glycocholic Acid co-treated with 6-hydroxy-5-((p- sulfophenyl)azo)-2-naphthalenesulfonic acid disodium salt] results in decreased expression of ADH6 mRNA (PMID 33819548)
- [Glycochenodeoxycholic Acid co-treated with Deoxycholic Acid co-treated with Chenodeoxycholic Acid co-treated with Glycodeoxycholic Acid co-treated with Glycocholic Acid co-treated with Acetaminophen] results in decreased expression of ADH6 mRNA (PMID 33819548)
- [Glycochenodeoxycholic Acid co-treated with Deoxycholic Acid co-treated with Chenodeoxycholic Acid co-treated with Glycodeoxycholic Acid co-treated with Glycocholic Acid co-treated with Atazanavir Sulfate] results in decreased expression of ADH6 mRNA (PMID 33819548)
- [Glycochenodeoxycholic Acid co-treated with Deoxycholic Acid co-treated with Chenodeoxycholic Acid co-treated with Glycodeoxycholic Acid co-treated with Glycocholic Acid co-treated with Cyclosporine] results in decreased expression of ADH6 mRNA (PMID 33819548)
- [Glycochenodeoxycholic Acid co-treated with Deoxycholic Acid co-treated with Chenodeoxycholic Acid co-treated with Glycodeoxycholic Acid co-treated with Glycocholic Acid co-treated with nefazodone] results in decreased expression of ADH6 mRNA (PMID 33819548)
- [Glycochenodeoxycholic Acid co-treated with Deoxycholic Acid co-treated with Chenodeoxycholic Acid co-treated with Glycodeoxycholic Acid co-treated with Glycocholic Acid co-treated with Tartrazine] results in decreased expression of ADH6 mRNA (PMID 33819548)
- [Glycochenodeoxycholic Acid co-treated with Deoxycholic Acid co-treated with Chenodeoxycholic Acid co-treated with Glycodeoxycholic Acid co-treated with Glycocholic Acid] results in decreased expression of ADH6 mRNA (PMID 33819548)
- [6-hydroxy-5-((p- sulfophenyl)azo)-2-naphthalenesulfonic acid disodium salt co-treated with Glycochenodeoxycholic Acid co-treated with Deoxycholic Acid co-treated with Chenodeoxycholic Acid co-treated with Glycodeoxycholic Acid co-treated with Glycocholic Acid] results in decreased expression of AFM mRNA (PMID 34589561)
- [Acetaminophen co-treated with Glycochenodeoxycholic Acid co-treated with Deoxycholic Acid co-treated with Chenodeoxycholic Acid co-treated with Glycodeoxycholic Acid co-treated with Glycocholic Acid] results in decreased expression of AFM mRNA (PMID 34589561)
- [Tartrazine co-treated with Glycochenodeoxycholic Acid co-treated with Deoxycholic Acid co-treated with Chenodeoxycholic Acid co-treated with Glycodeoxycholic Acid co-treated with Glycocholic Acid] results in decreased expression of AFM mRNA (PMID 34589561)
- [Glycochenodeoxycholic Acid co-treated with Deoxycholic Acid co-treated with Chenodeoxycholic Acid co-treated with Glycodeoxycholic Acid co-treated with Glycocholic Acid] results in decreased expression of AGXT2 mRNA (PMID 34589561)
- [6-hydroxy-5-((p- sulfophenyl)azo)-2-naphthalenesulfonic acid disodium salt co-treated with Glycochenodeoxycholic Acid co-treated with Deoxycholic Acid co-treated with Chenodeoxycholic Acid co-treated with Glycodeoxycholic Acid co-treated with Glycocholic Acid] results in decreased expression of AHSG mRNA (PMID 34589561)
- [Acetaminophen co-treated with Glycochenodeoxycholic Acid co-treated with Deoxycholic Acid co-treated with Chenodeoxycholic Acid co-treated with Glycodeoxycholic Acid co-treated with Glycocholic Acid] results in decreased expression of AHSG mRNA (PMID 34589561)
- [Tartrazine co-treated with Glycochenodeoxycholic Acid co-treated with Deoxycholic Acid co-treated with Chenodeoxycholic Acid co-treated with Glycodeoxycholic Acid co-treated with Glycocholic Acid] results in decreased expression of AHSG mRNA (PMID 34589561)
- [Cyclosporine co-treated with Glycochenodeoxycholic Acid co-treated with Deoxycholic Acid co-treated with Chenodeoxycholic Acid co-treated with Glycodeoxycholic Acid co-treated with Glycocholic Acid] results in decreased expression of AKR1A1 mRNA (PMID 32152650)
- [6-hydroxy-5-((p- sulfophenyl)azo)-2-naphthalenesulfonic acid disodium salt co-treated with Glycochenodeoxycholic Acid co-treated with Deoxycholic Acid co-treated with Chenodeoxycholic Acid co-treated with Glycodeoxycholic Acid co-treated with Glycocholic Acid] results in increased expression of AKR1C1 mRNA (PMID 34589561)
- [Tartrazine co-treated with Glycochenodeoxycholic Acid co-treated with Deoxycholic Acid co-treated with Chenodeoxycholic Acid co-treated with Glycodeoxycholic Acid co-treated with Glycocholic Acid] results in increased expression of AKR1C1 mRNA (PMID 34589561)
- [Glycochenodeoxycholic Acid co-treated with Deoxycholic Acid co-treated with Chenodeoxycholic Acid co-treated with Glycodeoxycholic Acid co-treated with Glycocholic Acid co-treated with 6-hydroxy-5-((p- sulfophenyl)azo)-2-naphthalenesulfonic acid disodium salt] results in decreased expression of AKR1C4 mRNA (PMID 33819548)
- [Glycochenodeoxycholic Acid co-treated with Deoxycholic Acid co-treated with Chenodeoxycholic Acid co-treated with Glycodeoxycholic Acid co-treated with Glycocholic Acid co-treated with Acetaminophen] results in decreased expression of AKR1C4 mRNA (PMID 33819548)
- [Glycochenodeoxycholic Acid co-treated with Deoxycholic Acid co-treated with Chenodeoxycholic Acid co-treated with Glycodeoxycholic Acid co-treated with Glycocholic Acid co-treated with Atazanavir Sulfate] results in decreased expression of AKR1C4 mRNA (PMID 33819548)
- [Glycochenodeoxycholic Acid co-treated with Deoxycholic Acid co-treated with Chenodeoxycholic Acid co-treated with Glycodeoxycholic Acid co-treated with Glycocholic Acid co-treated with Cyclosporine] results in decreased expression of AKR1C4 mRNA (PMID 33819548)
- [Glycochenodeoxycholic Acid co-treated with Deoxycholic Acid co-treated with Chenodeoxycholic Acid co-treated with Glycodeoxycholic Acid co-treated with Glycocholic Acid co-treated with nefazodone] results in decreased expression of AKR1C4 mRNA (PMID 33819548)
- [Glycochenodeoxycholic Acid co-treated with Deoxycholic Acid co-treated with Chenodeoxycholic Acid co-treated with Glycodeoxycholic Acid co-treated with Glycocholic Acid co-treated with Tartrazine] results in decreased expression of AKR1C4 mRNA (PMID 33819548)
- [Glycochenodeoxycholic Acid co-treated with Deoxycholic Acid co-treated with Chenodeoxycholic Acid co-treated with Glycodeoxycholic Acid co-treated with Glycocholic Acid] results in decreased expression of AKR1C4 mRNA (PMID 33819548)
- [Glycochenodeoxycholic Acid co-treated with Deoxycholic Acid co-treated with Chenodeoxycholic Acid co-treated with Glycodeoxycholic Acid co-treated with Glycocholic Acid co-treated with 6-hydroxy-5-((p- sulfophenyl)azo)-2-naphthalenesulfonic acid disodium salt] results in decreased expression of AKR1D1 mRNA (PMID 33819548)
- [Glycochenodeoxycholic Acid co-treated with Deoxycholic Acid co-treated with Chenodeoxycholic Acid co-treated with Glycodeoxycholic Acid co-treated with Glycocholic Acid co-treated with Acetaminophen] results in decreased expression of AKR1D1 mRNA (PMID 33819548)
- [Glycochenodeoxycholic Acid co-treated with Deoxycholic Acid co-treated with Chenodeoxycholic Acid co-treated with Glycodeoxycholic Acid co-treated with Glycocholic Acid co-treated with Atazanavir Sulfate] results in decreased expression of AKR1D1 mRNA (PMID 33819548)
